An enzyme

[Reaction]
* N6-L-threonylcarbamoyladenine37 in tRNA + sulfur-(sulfur carrier) + 2 S-adenosyl-L-methionine + reduced electron acceptor = 2-(methylsulfanyl)-N6-L-threonylcarbamoyladenine37 in tRNA + S-adenosyl-L-homocysteine + (sulfur carrier) + L-methionine + 5'-deoxyadenosine + electron acceptor (overall reaction)
* (1a) N6-L-threonylcarbamoyladenine37 in tRNA + sulfur-(sulfur carrier) + S-adenosyl-L-methionine + reduced electron acceptor = 2-sulfanyl-N6-L-threonylcarbamoyladenine37 in tRNA + (sulfur carrier) + L-methionine + 5'-deoxyadenosine + electron acceptor
* (1b) S-adenosyl-L-methionine + 2-sulfanyl-N6-L-threonylcarbamoyladenine37 in tRNA = S-adenosyl-L-homocysteine + 2-(methylsulfanyl)-N6-L-threonylcarbamoyladenine37 in tRNA

[Reactions in KEGG]
* N6-L-Threonylcarbamoyladenine in tRNA + Sulfur donor + 2 S-Adenosyl-L-methionine <=> 2-Methylthio-N6-L-threonylcarbamoyladenine in tRNA + S-Adenosyl-L-homocysteine + L-Methionine + 5'-Deoxyadenosine (R10649)
* N6-L-Threonylcarbamoyladenine in tRNA + Sulfur donor + S-Adenosyl-L-methionine <=> 2-Thio-N6-L-threonylcarbamoyladenine in tRNA + L-Methionine + 5'-Deoxyadenosine (R10650)
* 2-Thio-N6-L-threonylcarbamoyladenine in tRNA + S-Adenosyl-L-methionine <=> 2-Methylthio-N6-L-threonylcarbamoyladenine in tRNA + S-Adenosyl-L-homocysteine (R10651)

[Substrates]
* N6-L-threonylcarbamoyladenine37 in tRNA; sulfur-(sulfur carrier); S-adenosyl-L-methionine; reduced electron acceptor; 2-sulfanyl-N6-L-threonylcarbamoyladenine37 in tRNA

[Products]
* 2-(methylsulfanyl)-N6-L-threonylcarbamoyladenine37 in tRNA; S-adenosyl-L-homocysteine; (sulfur carrier); L-methionine; 5'-deoxyadenosine; electron acceptor; 2-sulfanyl-N6-L-threonylcarbamoyladenine37 in tRNA

This enzyme is tRNA (N6-L-threonylcarbamoyladenosine37-C2)-methylthiotransferase.
EC 2.8.4.5
Class: Transferases > Transferring sulfur-containing groups > Transferring alkylthio groups
Systematic name: tRNA (N6-L-threonylcarbamoyladenosine37):sulfur-(sulfur carrier),S-adenosyl-L-methionine C2-(methylsulfanyl)transferase
Also called: MtaB; methylthio-threonylcarbamoyl-adenosine transferase B; CDKAL1 (gene name); tRNA (N6-L-threonylcarbamoyladenosine37):sulfur-(sulfur carrier),S-adenosyl-L-methionine C2-methylthiotransferase

[Comment]
* The enzyme, which is a member of the S-adenosyl-L-methionine-dependent radical (radical AdoMet) enzymes superfamily, binds two [4Fe-4S] clusters as well as the transferred sulfur. The sulfur donor is believed to be one of the [4Fe-4S] clusters, which is sacrificed in the process, so that in vitro the reaction is a single turnover. The identity of the electron donor is not known.

[Orthologs]
* threonylcarbamoyladenosine tRNA methylthiotransferase MtaB (mtaB, K18707)
* threonylcarbamoyladenosine tRNA methylthiotransferase (CDKAL1, mtaB, K15865): human CDKAL1; Arabidopsis AT1G72090

[History]
* EC 2.8.4.5 created 2014, modified 2015

[References]
* Arragain S et al. Identification of eukaryotic and prokaryotic methylthiotransferase for biosynthesis of 2-methylthio-N6-threonylcarbamoyladenosine in tRNA. J Biol Chem 285:28425-33 (2010) PMID:20584901
